NFKB signaling pathway mechanism
Intestinal injury signaling pathway in sepsis. Lin Liu, et al. Front Immunol. 2025;16(NA). PMC12245687, F2

Schematic diagram of NF-κB signaling pathway mechanism. The increase in pro-inflammatory cytokines within the intestinal tract activates the NF-κB signaling pathway, promoting the transcription and translation of these cytokines. This process thereby enhances intestinal permeability, laying the foundation for the development of intestinal sepsis. Created with BioRender.com

Possible Homo sapiens genes, matched automatically to the figure's text: IL6, IL1B, IKBKG, CHUK, IKBKB, IKBKE, TBK1, CD40, ARHGEF7, ASCC1, H3P40, REL, RELA, SYT1, GORASP1, WNK1, TNF, NFKB1
